Caption: Chloride homeostasis and activity-based therapies. (A) Neuronal GABA receptor-initiated responses are highly dependent on chloride homeostasis. In healthy mature neurons, KCC2 maintains low intracellular Cl– concentration leading to an inflow of Cl– following GABAR activation (left). Whereas SCI decreases KCC2 expression and shifts chloride equilibrium (middle), activity-based therapies restore inhibition through an increase in KCC2 expression after SCI (right). This overall mitigates the hyperexcitability observed after SCI. (B) Rehabilitation increases KCC2 synthesis and post-translational mechanisms responsible for KCC2 trafficking to the membrane (increased insertion rate to the membrane and/or decreased internalization by endocytosis). Among the numerous regulators of KCC2 (not illustrated), BDNF contributes to activity-dependent shuttling of KCC2 to the motoneuronal membrane. The regulation of calpains by TrkB activation could contribute to decrease the proteolytic cleavage of KCC2 and alters its ability to extrude Cl–. Our results also suggest the presence of a retroactive feedback loop through which KCC2 can regulate BDNF expression and the activity-dependent decrease in the activation of the WNK1, due to higher levels of [Cl–]i that favor the activation of KCC2 and inactivation of NKCC1. BDNF, brain-derived neurotrophic factor; GABA, gamma-aminobutyric acid; SCI, spinal cord injury.
Paper: Rehabilitation Decreases Spasticity by Restoring Chloride Homeostasis through the Brain-Derived Neurotrophic Factor–KCC2 Pathway after Spinal Cord Injury. Henrike Beverungen, et al. J Neurotrauma.  March 15, 2020;37(6):846-859. PMC7071070, F7
Pathway figure: Chloride homeostasis and activity-based therapies
